nf1b (ZFIN:ZDB-GENE-091111-4)
Organism: Danio rerio
Type: Gene Ontology causal activity model

Annotated activities:
- nf1b acts causally upstream of or within regulation of glial cell proliferation [PMID 22773753]
- nf1b acts causally upstream of or within negative regulation of ERK1 and ERK2 cascade [PMID 20858602]
- nf1b acts causally upstream of or within regulation of glial cell differentiation [PMID 22773753]
- nf1b acts causally upstream of or within oligodendrocyte progenitor proliferation [PMID 20858602]
- nf1b acts causally upstream of or within memory [PMID 25176649]
- nf1b acts causally upstream of or within habituation [PMID 25176649]
- nf1b acts causally upstream of or within heart development [PMID 19966217]
- nf1b acts causally upstream of or within blood vessel development [PMID 19966217]